Equation: D-glucuronate + ATP = 1-phospho-alpha-D-glucuronate + ADP + H(+)
Left side:
- D-glucuronate [D-glucopyranuronate]: CHEBI:58720; formula C6H9O7, charge -1; SMILES O=C([O-])[C@H]1OC(O)[C@H](O)[C@@H](O)[C@@H]1O
- ATP [ATP(4−)]: CHEBI:30616; formula C10H12N5O13P3, charge -4; SMILES Nc1ncnc2c1ncn2[C@@H]1O[C@H](COP(=O)([O-])OP(=O)([O-])OP(=O)([O-])[O-])[C@@H](O)[C@H]1O
Right side:
- 1-phospho-alpha-D-glucuronate [1-phosphonato-α-D-glucuronate(3−)]: CHEBI:57897; formula C6H8O10P, charge -3; SMILES O=C([O-])[C@H]1O[C@H](OP(=O)([O-])[O-])[C@H](O)[C@@H](O)[C@@H]1O
- ADP [ADP(3−)]: CHEBI:456216; formula C10H12N5O10P2, charge -3; SMILES Nc1ncnc2c1ncn2[C@@H]1O[C@H](COP(=O)([O-])OP(=O)([O-])[O-])[C@@H](O)[C@H]1O
- H(+) [hydron]: CHEBI:15378; formula H, charge 1; SMILES [H+]
Reaction SMILES (left to right): O=C([O-])[C@H]1OC(O)[C@H](O)[C@@H](O)[C@@H]1O.NC1=NC=NC2=C1N=CN2[C@@H]1O[C@H](COP(=O)([O-])OP(=O)([O-])OP(=O)([O-])[O-])[C@@H](O)[C@H]1O>>O=C([O-])[C@H]1O[C@H](OP(=O)([O-])[O-])[C@H](O)[C@@H](O)[C@@H]1O.NC1=NC=NC2=C1N=CN2[C@@H]1O[C@H](COP(=O)([O-])OP(=O)([O-])[O-])[C@@H](O)[C@H]1O.[H+]
Status: approved, chemically balanced.

Enzymes curated in Swiss-Prot (2 proteins, 1 organisms):
- Arabidopsis thaliana (Mouse-ear cress): GLCAK1 (Q93ZC9; experimental; PMID:19951951); GLCAK2 (Q9LY82)

Literature: PMID:19951951

Enzyme classification: EC 2.7.1.43, glucuronokinase
Gene Ontology function: GO:0047940 glucuronokinase activity
Cross-references: MetaCyc GLUCURONOKINASE-RXN; KEGG R01476
Rhea entry RHEA:17005.
